# Per2 (period circadian regulator 2)

Organism: Rattus norvegicus
Source: PhosphoSitePlus regulatory sites

Modified sites with a known effect (1):
- S662 phosphorylation: GKAESVVsLTSQCSY | function: intracellular localization | PMID 35227001

Protein type: Nuclear receptor co-regulator; Nucleolus; Transcription factor
UniProt: Q9Z301
